EC 3.4.21.105: rhomboid protease (BRENDA) (part 1 of 6)
Reaction: cleaves type-1 transmembrane domains using a catalytic dyad composed of serine and histidine that are contributed by different transmembrane domains
Class: Hydrolases > Acting on peptide bonds (peptidases) > Serine endopeptidases
Synonyms: AAR, AarA, AqRho, Derlin-1, EhROM1, GlpG, intramembrane protease, microneme rhomboid protease, More, paGlpG, PARL, PBANKA_110650, PbROM1, Pcp1, Pcp1/Rbd1, pfROM4, presenilin associated rhomboid like protein, presenilin-associated rhomboid-like, presenilin-associated rhomboid-like protein, presenilins-associated rhomboid-like protein, PSARL, Rbd1, Rbd1p, RBL1, RBL10, RBL11, RBL12, RBL2, RBL3, RBL4, RBL5, RBL6, RBL7, RBL8, RBL9, Rhbdd1, RHBDL, RHBDL2, RHBDL4, RHDBL-2, Rho, RHO-1, Rho-7, RhoII, Rhomboid, Rhomboid 4, rhomboid intramembrane protease, rhomboid Pcp1/Rbd1, rhomboid peptidase Pcp1, rhomboid protease, Rhomboid protease AarA, Rhomboid protease glpG, Rhomboid protease gluP, rhomboid protease Pcp1, rhomboid protease PSARL, Rhomboid protein, rhomboid protein 1, rhomboid protein 4, rhomboid pseudoprotease, rhomboid serine protease, rhomboid-1, rhomboid-1 protease, rhomboid-2, rhomboid-3, rhomboid-4, rhomboid-like protein, rhomboid-like protein 10, rhomboid-related protein 4, rhomboid-type protease Pcp1, ROM1, ROM4, ROM5, Spitz protease, TgROM1, TgROM2, TgROM3, TgROM4, TgROM5, Ygr101w, Yqgp

Protein:
- Escherichia coli, Drosophila sp. (in: flies), Homo sapiens, Pseudomonas aeruginosa, Thermotoga maritima, Psammomys obesus, Bacillus subtilis, Saccharomyces cerevisiae, Aquifex aeolicus, Providencia stuartii, Drosophila melanogaster, Toxoplasma gondii, Mus musculus, Plasmodium falciparum, Escherichia coli K-12, Arabidopsis thaliana, Pisum sativum, Ricinus communis, Providencia stuartii XD37, Entamoeba histolytica, Plasmodium berghei, Danio rerio, Schizosaccharomyces pombe, Eimeria tenella, Escherichia coli NR698, Escherichia coli DH5alpha, Vibrio cholerae [Maegawa 2005, Urban 2001, Urban 2002a, Walder 2005, Lemberg 2005, Herlan 2003, Sik 2004, Herlan 2004, Esser 2002, Urban 2003, McQuibban 2003, Urban 2005, Tsruya 2007, Urban 2006, Lemberg 2007a, Del Rio 2007, Lemberg 2007b, Akiyama 2007, Wu 2006, Karakasis 2007, Stevenson 2007, Baxt 2008, Sheiner 2008, Sherratt 2009, Civitarese 2010]
- further papers [Hatunic 2009, Curran 2010, Lei 2009, Birkholz 2009, Yu 2010, Srinivasan 2009, Ha 2009, Hill 2010, Wang 2009, Pierrat 2011, Adrain 2011, Cheng 2011, Knopf 2012, Sampathkumar 2012, Arutyunova 2014, Zoll 2014, Reddy 2012, Foo 2015, Wolf 2015a, Recinto 2018, Yang 2018, Wolf 2015b, BRENDA reference 755544]
- Gram-negative human pathogen of the urinary tract, gene aarA; Providencia stuartii [Urban 2006]
- ROMs 1, 3, 4, 6, 9, and 10; Plasmodium falciparum [Baker 2006]
- TgROM1; Toxoplasma gondii TgROM1 [Brossier 2005]
- TgROM1; TgROM2; TgROM3; TgROM4; TgROM5; Toxoplasma gondii [Brossier 2005]
- TgROM2; Toxoplasma gondii TgROM2 [Brossier 2005]
- TgROM3; Toxoplasma gondii TgROM3 [Brossier 2005]
- TgROM4; Toxoplasma gondii TgROM4 [Brossier 2005]
- TgROM5; Toxoplasma gondii TgROM5 [Brossier 2005]
- contains over a dozen rhomboid-like genes; Arabidopsis thaliana [Urban 2006]
- gene glpG; Escherichia coli [Urban 2006, Lemberg 2007b]
- nearly ubiquitous enzyme family; no activity in Encephalitozoon cuniculi, no activity in Methanothermobacter thermoautotrophicus, no activity in Thermoplasma volcanium, no activity in Xylella fastidiosa [Koonin 2003]
- recombinant enzyme expressed in Escherichia coli; Aquifex aeolicus, Drosophila sp. (in: flies), Providencia stuartii, Pseudomonas aeruginosa [Lemberg 2005]
- rhomboid gene; Drosophila melanogaster [Urban 2006]
- rhomboid-1; rhomboid-2; rhomboid-3; Drosophila sp. (in: flies) [Urban 2002b]
- two rhomboid genes exist Rbd1 and Rbd2; Saccharomyces cerevisiae [Hill 2010]
- aarA (P46116); Providencia stuartii [Strisovsky 2009, Arutyunova 2014, Wolf 2015a]
- aarA (P46116) (gene aarA); Providencia stuartii [Lemberg 2007a]
- DERL1 (Q9BUN8); Homo sapiens [Greenblatt 2011]
- E0U436; Bacillus spizizenii, Bacillus spizizenii ATCC 23059 [Sampathkumar 2012]
- glpG (P09391); Escherichia coli, Escherichia coli K-12 [Baker 2007, Bondar 2009, Strisovsky 2009, Ha 2009, Hill 2010, Vinothkumar 2010, Xue 2012, Ghasriani 2014, Uritsky 2012, Lazareno-Saez 2013, Wolf 2013, Zhou 2012, Vinothkumar 2013, Wolf 2015a, Barniol-Xicota 2018, Zhou 2018, Gaffney 2019]
- glpG (P09391) (gene glpG); Escherichia coli [Lemberg 2007a, Maegawa 2007, Wang 2006, Wang 2007, Ben-Shem 2007]
- glpG (P44783); Haemophilus influenzae, Haemophilus influenzae ATCC 51907 [Brooks 2011, Sampathkumar 2012, Arutyunova 2014]
- glpG (P44783) (gene glpG); Haemophilus influenzae [Lemberg 2007b]
- gluP (P54493); Bacillus subtilis [Urban 2002a, Strisovsky 2009]
- gluP (P54493) (gene yqgP or gluP); Bacillus subtilis [Lemberg 2007a]
- HVO_0727 (D4GT94); Haloferax volcanii, Haloferax volcanii DSM 3757 [Parente 2014]
- PA3086 (Q9HZC2) (gene PA3086); Pseudomonas aeruginosa [Lemberg 2007a]
- PARL (Q9H300); Homo sapiens [Sekine 2012]
- PBANKA_1106500 (A0A509AP35); Plasmodium berghei, Plasmodium berghei ANKA [Ejigiri 2012]
- PCP1 (P53259); Saccharomyces cerevisiae [Michaelis 2005]
- RBL10 (F4ICF4); Arabidopsis thaliana [Thompson 2012]
- RHBDD1 (Q8TEB9); Homo sapiens [Fleig 2012]
- RHBDL2 (Q9NX52); Homo sapiens [BRENDA reference 755544]
- RHBDL2 (Q9NX52) (recombinant enzyme expressed in Escherichia coli); Homo sapiens [Lemberg 2005]
- rho-4 (Q9VYW6); Drosophila melanogaster [Baker 2015]
- Rom1 (A8IWX2); Plasmodium falciparum [Singh 2007]
- ROM1 (Q695U0); Toxoplasma gondii [Brossier 2008]
- ROM4 (Q695T8); Toxoplasma gondii [Buguliskis 2010, Shen 2014]

Reaction and mechanism:
- cleaves type-1 transmembrane domains using a catalytic dyad composed of serine and histidine that are contributed by different transmembrane domains (ROM1 of Toxoplasma gondii contains a catalytic triad consisting of asparagine, histidine, and serine residues of in transmembrane domains 2, 6, and 4); Toxoplasma gondii [Brossier 2008]
- cleaves type-1 transmembrane domains using a catalytic dyad composed of serine and histidine that are contributed by different transmembrane domains (active site structure and catalytic mechanism, structure-function realationship); Escherichia coli [Wu 2006]
- cleaves type-1 transmembrane domains using a catalytic dyad composed of serine and histidine that are contributed by different transmembrane domains (catalytic mechanism, structure of the active site within the membrane, residues Ser201, His150, and Asn154 are important in catalysis, overview); Escherichia coli [Wang 2007]
- cleaves type-1 transmembrane domains using a catalytic dyad composed of serine and histidine that are contributed by different transmembrane domains (rhomboid structure and catalytic mechanism, catalytic dyad id formed by S201 and H254, structure-function modeling); Escherichia coli, Haemophilus influenzae [Lemberg 2007b]
- cleaves type-1 transmembrane domains using a catalytic dyad composed of serine and histidine that are contributed by different transmembrane domains (rhomboid structure and catalytic mechanism, structure-function modeling); Drosophila melanogaster [Lemberg 2007b]
- cleaves type-1 transmembrane domains using a catalytic dyad composed of serine and histidine that are contributed by different transmembrane domains (structure-function relationship, catalytic residues are Ser201 of transmembrane helix 4 and His254 of transmembrane helix 6); Escherichia coli [Ben-Shem 2007]
- cleaves type-1 transmembrane domains using a catalytic dyad composed of serine and histidine that are contributed by different transmembrane domains (the active site structure, with a Ser 201 and His 254 catalytic dyad, is accessible by substrate through a large V-shaped opening that faces laterally towards the lipid, but is blocked by a half-submerged loop structure, catalytically involved residues and water molecules, catalytic mechanism, overview); Escherichia coli [Wang 2006]
- cleaves type-1 transmembrane domains using a catalytic dyad composed of serine and histidine that are contributed by different transmembrane domains transmembrane helix 5 is the lateral substrate gate, the enzyme contains a catalytic serine recessed into the plane of the membrane, within a hydrophilic cavity that opens to the extracellular face, but protected laterally from membrane lipids by a ring of transmembrane segments, structure-function analysis, transmembrane helix 5 movement to gate lateral substrate entry is a rate-limiting step in intramembrane proteolysis; Escherichia coli [Baker 2007]

Natural substrates and products:
- ROM1 does not play a critical role in cell invasion, ROM1-deficient parasites are outcompeted by wild-type Toxoplasma gondii, the ROM1-deficient parasites show only modest decrease in invasion but replicate more slowly than wild-type cells, ROM1 is required for efficient intracellular growth of the parasite, overview; Toxoplasma gondii [Brossier 2008]
- Rhomboid is the signal-generating component of epidermal growth factor receptor signaling during development, a metazoan developmental regulator, intramembrane proteolysis is a widespread regulatory mechanism, overview, Rhomboid-3 is important in eye development; Drosophila melanogaster [Urban 2006]
- Rhomboids are ubiquitous integral membrane proteases that release cellular signals from membrane-bound substrates through a general signal transduction mechanism known as regulated intramembrane proteolysis; Pseudomonas aeruginosa [Del Rio 2007]
- a protease that cleaves the transmembrane regions of proteins involved in parasite invasion; Plasmodium falciparum [Singh 2007]
- intramembrane proteolysis regulates diverse biological processes; Escherichia coli [Wu 2006]
- intramolecular proteolysis by rhomboids controls cellular processes other than signalling; Saccharomyces cerevisiae [McQuibban 2003]
- regulated intramembrane proteolysis in which the putative signaling moiety is part of the intramembrane-cleaving protease itself. Cytosolic N-terminal domain of PARL is cleaved at positions 5253 (alpha-site) and 7778 (beta-site). Whereas alpha-cleavage is constitutive and removes the mitochondrial targeting sequence, beta-cleavage appears to be developmentally controlled and dependent on PARL intramembrane-cleaving protease activity supplied in trans. The beta-cleavage of PARL liberates Pbeta, a nuclear targeted peptide whose sequence is conserved only in mammals. Thus, in addition to its evolutionarily conserved function in regulating mitochondrial dynamics, PARL might mediate a mammalian-specific, developmentally regulated mitochondria-to-nuclei signaling through regulated proteolysis of its N-terminus and release of the Pbeta peptide; Homo sapiens [Sik 2004]
- regulation, overview; Drosophila melanogaster, Escherichia coli, Haemophilus influenzae [Lemberg 2007b]
- rhomboid protease Pcp1 catalyzes the second processing step of cytochrome c peroxidase, yielding the mature cytochrome c peroxidase protein; Saccharomyces cerevisiae [Esser 2002]
- rhomboid protease RHBDL2 does not cleave transforming growth factor alpha, epiregulin, betacellulin, amphiregulin, heparin binding-epidermal growth factor, vaccinia virus growth factor, transmembrane protein with EGF-like and two follistatin-like domains 2, calnexin, TACE, site-1 protease, neu differentiation factor beta4alpha (Nrg1 isoform), rat glial cell growth factor (Nrg1 isoform), and Nrg4; Homo sapiens [Adrain 2011]
- rhomboid proteases are part of the regulated intramembrane proteolysis mechanism for controlling processes such as development, stress response, lipid metabolism and mitochondrial membrane remodeling; Pisum sativum, Arabidopsis thaliana, Ricinus communis [Karakasis 2007]
- the enzyme is important in cell signaling, mechanism, overview; Bacillus subtilis, Escherichia coli, Homo sapiens, Saccharomyces cerevisiae, Providencia stuartii [Urban 2006]
- the enzyme is involved in regulation of growth factor signaling, and mitochondrial fusion; Drosophila melanogaster, Mus musculus, Homo sapiens, Saccharomyces cerevisiae [Lemberg 2007a]
- the enzyme is involved in regulation of growth factor signaling, mitochondrial fusion, and parasite invasion; Plasmodium falciparum, Toxoplasma gondii, Escherichia coli, Providencia stuartii, Pseudomonas aeruginosa, Bacillus subtilis [Lemberg 2007a]
- the enzyme proteolytically cleaves adhesin-receptor complexes during parasite invasion, overview, the enzyme is important in cell sigaling, mechanism, overview; Toxoplasma gondii [Urban 2006]
- the two rhomboid proteases ROM1 and ROM4 preferentially cleave different adhesins implicated in all invasive stages of malaria, invasion of host cells by the malaria pathogen relies on parasite transmembrane adhesins that engage host-cell receptors, adhesins must be released by cleavage before the parasite can enter the cell, overview, swapping transmembrane regions between substrates BAEBL and AMA1 switches the relative preferences of ROMs 1 and 4 for these two substrates, no cleavage of adhesin PTRAMP; Plasmodium falciparum [Baker 2006]
- additional information; comment, then products: intramembrane proteolysis is a core regulatory mechanism of cells that raises a biochemical paradox of how hydrolysis of peptide bonds is accomplished within the normally hydrophobic environment of the membrane (not stated); Escherichia coli [Baker 2007]
- adhesin BAEBL + H2O -> ? (substrate of ROM1 and ROM4); Plasmodium falciparum [Baker 2006]
- adhesin CTRP + H2O -> ? (substrate of ROM1 and ROM4); Plasmodium falciparum [Baker 2006]
- adhesin EBA-175 + H2O -> ? (substrate of ROM1 and ROM4); Plasmodium falciparum [Baker 2006]
- adhesin JESEBL + H2O -> ? (substrate of ROM1 and ROM4); Plasmodium falciparum [Baker 2006]
- adhesin MAEBL + H2O -> ? (substrate of ROM1 and ROM4); Plasmodium falciparum [Baker 2006]
- adhesin MIC2 + H2O -> ?; Toxoplasma gondii [Buguliskis 2010]
- adhesin MTRAP + H2O -> ? (substrate of ROM1 and ROM4); Plasmodium falciparum [Baker 2006]
- adhesin PFF0800c + H2O -> ? (substrate of ROM1 and ROM4); Plasmodium falciparum [Baker 2006]
- adhesin Rh1 + H2O -> ? (substrate of ROM1 and ROM4); Plasmodium falciparum [Baker 2006]
- adhesin Rh24 + H2O -> ? (substrate of ROM1 and ROM4); Plasmodium falciparum [Baker 2006]
- adhesin Rh2a + H2O -> ? (substrate of ROM1 and ROM4); Plasmodium falciparum [Baker 2006]
- adhesin Rh2b + H2O -> ? (substrate of ROM1 and ROM4); Plasmodium falciparum [Baker 2006]
- adhesin TRAP + H2O -> ? (substrate of ROM1 and ROM4); Plasmodium falciparum [Baker 2006]
- apical membrane antigen 1 + H2O -> ? (i.e. AMA1, substrate only of ROM1); Plasmodium falciparum [Baker 2006]
- chaperone Star + H2O -> ? (cleavage of Star within its transmembrane domain both in cell culture and in flies, the enzyme is involved in regulation of levels of Spitz, the major Drosophila EGF receptor ligand, mechanism for modulating the activity of Star, thereby influencing the levels of active Spitz ligand, intracellular trafficking of Spitz isimpaired by Rhomboid-dependent cleavage of Star, overview); Drosophila melanogaster [Tsruya 2007]
- cytochrome c peroxidase + H2O -> processed cytochrome c peroxidase + targeting sequence peptide (cleaving the targeting sequence of cytochrome c peroxidase, Pcp1); Saccharomyces cerevisiae [Urban 2006]
- epidermal growth factor + H2O -> ? (efficient and specific substrate for rhomboid protease RHBDL2); Homo sapiens [Adrain 2011]
- growth factor Spitz + H2O -> ?; Arabidopsis thaliana [Urban 2006]
- growth factor Spitz + H2O -> ? (Rhomboid-1); Drosophila melanogaster [Lemberg 2007b]
- growth factor Spitz + H2O -> ? (Rhomboid-1 is important in extracellular signal production, overview); Drosophila melanogaster [Urban 2006]
- growth-factor gurken + H2O -> ?; Drosophila melanogaster [Ha 2009]
- growth-factor spitz + H2O -> ?; Drosophila melanogaster [Ha 2009]
- Gurken + H2O -> ?; Drosophila sp. (in: flies) [Urban 2002b]
- Gurken protein + H2O -> ?; Escherichia coli [Vinothkumar 2010]
- Gurken protein + H2O -> PQRKVRMA + HIVFSFFV; Escherichia coli, Providencia stuartii, Escherichia coli NR698 [Pierrat 2011]
- Gurken-derived peptide + H2O -> ?; Providencia stuartii, Providencia stuartii XD37 [Stevenson 2007]
- Keren + H2O -> ?; Drosophila sp. (in: flies) [Urban 2002b]
- Keren protein + H2O -> ?; Arabidopsis thaliana [Knopf 2012]
- l-Mgm1 + H2O -> s-Mgm1 + N-terminal putative transmembrane segment (rhomboid-type protease Pcp1 is essential for wild type mitochondrial morphology. The processing of the large isoform l-Mgm1 by rhomboid-type protease Pcp1 to s-Mgm1, and the presence of both isoforms of Mgm1 appears to be crucial for wild-type mitochondrial morphology and maintenance of mitochondrial DNA); Saccharomyces cerevisiae [Herlan 2003]
- LacYTM2 protein + H2O -> DINHISKS + DTGIIFAA; Escherichia coli, Providencia stuartii, Escherichia coli NR698 [Pierrat 2011]
- large isoform of Mgm1 + H2O -> short isoform of Mgm1 + ? (the enzyme is involved in the pathway of Mgm1 biogenesis. A strong shift in the ratio between both isoform of Mgm1 is sufficient to alter mitochondrial morphology); Saccharomyces cerevisiae [Herlan 2004]
- lectin + H2O -> ? (EhROM1 is able to cleave cell surface lectin); Entamoeba histolytica [Baxt 2008]
- Mgm1 + H2O -> ? (cleaving the long isoform of Mgm1 to produce the short one); Saccharomyces cerevisiae [Urban 2006]
- MIC adhesin + H2O -> ? (only TgRMO5 is able to cleave MIC adhesins, it likely provides the key protease activity necessary for invasion); Toxoplasma gondii, Toxoplasma gondii TgROM2, Toxoplasma gondii TgROM1, Toxoplasma gondii TgROM3, Toxoplasma gondii TgROM5, Toxoplasma gondii TgROM4 [Brossier 2005]
- protein Gurken + H2O -> ?; Drosophila sp. (in: flies) [Urban 2002b]
- protein Keren + H2O -> ?; Drosophila sp. (in: flies) [Urban 2002b]
- protein Spitz + H2O -> ? (rhomboids 1-4 are all dedicated to regulating EGF receptor signalling); Drosophila sp. (in: flies) [Urban 2002b]
- protein Spitz + H2O -> ? (when Spitz is cleaved by rhomboids in the endoplasmic reticulum it cannot be secreted. Star regulates Spitz cleavage by rhomboid-1 by transporting Spitz to the Golgi apparatus. Rhomboids 1-4 are all dedicated to regulating EGF receptor signalling); Drosophila sp. (in: flies) [Urban 2002b]
- Spitz + H2O -> ? (rhomboids 1-4 are all dedicated to regulating EGF receptor signalling); Drosophila sp. (in: flies) [Urban 2002b]
- Spitz + H2O -> ? (the rhomboid active site in directly cleaves the membrane-anchored TGFalpha-like growth factor Spitz within its transmembarne domain); Drosophila sp. (in: flies), Homo sapiens [Urban 2001]
- Spitz protein + H2O -> ?; Homo sapiens, Arabidopsis thaliana [Adrain 2011, Knopf 2012]
- TatA + H2O -> processed TatA + N-terminal extension peptide (rhomboid protease AarA mediates quorum-sensing by activating TatA of the twin-arginine translocase, TatA is a component of the twin-arginine translocase, Tat, protein secretion pathway and likely forms a secretion pore, TatA in Providencia stuartii has a short N-terminal extension, which is proteolytically removed by AarA, overview); Providencia stuartii, Providencia stuartii XD37 [Stevenson 2007]
- TatA protein + H2O -> ?; Escherichia coli [Vinothkumar 2010]
- TatA protein + H2O -> MESTIATA + AFGSPWQL; Escherichia coli, Providencia stuartii, Escherichia coli NR698 [Pierrat 2011]

References:
[Maegawa 2005] Maegawa, S.; Ito, K.; Akiyama, Y. Proteolytic action of GlpG, a rhomboid protease in the Escherichia coli cytoplasmic membrane (2005), Biochemistry, 44, 13543-13552.
[Urban 2001] Urban, S.; Lee, J.R.; Freeman, M. Drosophila rhomboid-1 defines a family of putative intramembrane serine proteases (2001), Cell, 107, 173-182.
[Urban 2002a] Urban, S.; Schlieper, D.; Freeman, M. Conservation of intramembrane proteolytic activity and substrate specificity in prokaryotic and eukaryotic rhomboids (2002), Curr. Biol., 12, 1507-1512.
[Walder 2005] Walder, K.; Kerr-Bayles, L.; Civitarese, A.; Jowett, J.; Curran, J.; Elliott, K.; Trevaskis, J.; Bishara, N.; Zimmet, P.; Mandarino, L.; Ravussin, E.; Blangero, J.; Kissebah, A.; Collier, G.R. The mitochondrial rhomboid protease PSARL is a new candidate gene for type 2 diabetes (2005), Diabetologia, 48, 459-468.
[Urban 2002b] Urban, S.; Lee Jeffrey, R.; Freeman, M. A family of Rhomboid intramembrane proteases activates all Drosophila membrane-tethered EGF ligands (2002), EMBO J., 21, 4277-4286.
[Lemberg 2005] Lemberg, M.K.; Menendez, J.; Misik, A.; Garcia, M.; Koth, C.M.; Freeman, M. Mechanism of intramembrane proteolysis investigated with purified rhomboid proteases (2005), EMBO J., 24, 464-472.
[Koonin 2003] Koonin, E.V.; Makarova, K.S.; Rogozin, I.B.; Davidovic, L.; Letellier, M.C.; Pellegrini, L. The rhomboids: a nearly ubiquitous family of intramembrane serine proteases that probably evolved by multiple ancient horizontal gene transfers (2003), Genome Biol., 4, R19.
[Herlan 2003] Herlan, M.; Vogel, F.; Bornhovd, C.; Neupert, W.; Reichert, A.S. Processing of Mgm1 by the rhomboid-type protease Pcp1 is required for maintenance of mitochondrial morphology and of mitochondrial DNA (2003), J. Biol. Chem., 278, 27781-27788.
[Sik 2004] Sik, A.; Passer, B.J.; Koonin, E.V.; Pellegrini, L. Self-regulated cleavage of the mitochondrial intramembrane-cleaving protease PARL yields Pbeta, a nuclear-targeted peptide (2004), J. Biol. Chem., 279, 15323-15329.
[Herlan 2004] Herlan, M.; Bornhovd, C.; Hell, K.; Neupert, W.; Reichert, A.S. Alternative topogenesis of Mgm1 and mitochondrial morphology depend on ATP and a functional import motor (2004), J. Cell Biol., 165, 167-173.
[Esser 2002] Esser, K.; Tursun, B.; Ingenhoven, M.; Michaelis, G.; Pratje, E. A novel two-step mechanism for removal of a mitochondrial signal sequence involves the mAAA complex and the putative rhomboid protease Pcp1 (2002), J. Mol. Biol., 323, 835-843.
[Urban 2003] Urban, S.; Freeman, M. Substrate specificity of rhomboid intramembrane proteases is governed by helix-breaking residues in the substrate transmembrane domain (2003), Mol. Cell, 11, 1425-1434.
[McQuibban 2003] McQuibban, G.A.; Saurya, S.; Freeman, M. Mitochondrial membrane remodelling regulated by a conserved rhomboid protease (2003), Nature, 423, 537-541.
[Urban 2005] Urban, S.; Wolfe, M.S. Reconstitution of intramembrane proteolysis in vitro reveals that pure rhomboid is sufficient for catalysis and specificity (2005), Proc. Natl. Acad. Sci. USA, 102, 1883-1888.
[Brossier 2005] Brossier, F.; Jewett Travis, J.; Sibley, L.D.; Urban, S. A spatially localized rhomboid protease cleaves cell surface adhesins essential for invasion by Toxoplasma (2005), Proc. Natl. Acad. Sci. USA, 102, 4146-4151.
[Michaelis 2005] Michaelis, G.; Esser, K.; Tursun, B.; Stohn, J.P.; Hanson, S.; Pratje, E. Mitochondrial signal peptidases of yeast: the rhomboid peptidase Pcp1 and its substrate cytochrome c peroxidase (2005), Gene, 354, 58-63.
[Tsruya 2007] Tsruya, R.; Wojtalla, A.; Carmon, S.; Yogev, S.; Reich, A.; Bibi, E.; Merdes, G.; Schejter, E.; Shilo, B.Z. Rhomboid cleaves Star to regulate the levels of secreted Spitz (2007), EMBO J., 26, 1211-1220.
[Brossier 2008] Brossier, F.; Starnes, G.L.; Beatty, W.L.; Sibley, L.D. Microneme rhomboid protease TgROM1 is required for efficient intracellular growth of Toxoplasma gondii (2008), Eukaryot. Cell, 7, 664-674.
[Urban 2006] Urban, S. Rhomboid proteins: conserved membrane proteases with divergent biological functions (2006), Genes Dev., 20, 3054-3068.
[Lemberg 2007a] Lemberg, M.K.; Freeman, M. Functional and evolutionary implications of enhanced genomic analysis of rhomboid intramembrane proteases (2007), Genome Res., 17, 1634-1646.
[Del Rio 2007] Del Rio, A.; Dutta, K.; Chavez, J.; Ubarretxena-Belandia, I.; Ghose, R. Solution structure and dynamics of the N-terminal cytosolic domain of rhomboid intramembrane protease from Pseudomonas aeruginosa: insights into a functional role in intramembrane proteolysis (2007), J. Mol. Biol., 365, 109-122.
[Lemberg 2007b] Lemberg, M.K.; Freeman, M. Cutting proteins within lipid bilayers: rhomboid structure and mechanism (2007), Mol. Cell, 28, 930-940.
[Akiyama 2007] Akiyama, Y.; Maegawa, S. Sequence features of substrates required for cleavage by GlpG, an Escherichia coli rhomboid protease (2007), Mol. Microbiol., 64, 1028-1037.
[Maegawa 2007] Maegawa, S.; Koide, K.; Ito, K.; Akiyama, Y. The intramembrane active site of GlpG, an E. coli rhomboid protease, is accessible to water and hydrolyses an extramembrane peptide bond of substrates (2007), Mol. Microbiol., 64, 435-447.
[Wu 2006] Wu, Z.; Yan, N.; Feng, L.; Oberstein, A.; Yan, H.; Baker, R.P.; Gu, L.; Jeffrey, P.D.; Urban, S.; Shi, Y. Structural analysis of a rhomboid family intramembrane protease reveals a gating mechanism for substrate entry (2006), Nat. Struct. Mol. Biol., 13, 1084-1091.
[Wang 2006] Wang, Y.; Zhang, Y.; Ha, Y. Crystal structure of a rhomboid family intramembrane protease (2006), Nature, 444, 179-180.
[Karakasis 2007] Karakasis, K.; Taylor, D.; Ko, K. Uncovering a link between a plastid translocon component and rhomboid proteases using yeast mitochondria-based assays (2007), Plant Cell Physiol., 48, 655-661.
[Baker 2006] Baker, R.P.; Wijetilaka, R.; Urban, S. Two Plasmodium rhomboid proteases preferentially cleave different adhesins implicated in all invasive stages of malaria (2006), PLoS Pathog., 2, 922-932.
[Stevenson 2007] Stevenson, L.G.; Strisovsky, K.; Clemmer, K.M.; Bhatt, S.; Freeman, M.; Rather, P.N. Rhomboid protease AarA mediates quorum-sensing in Providencia stuartii by activating TatA of the twin-arginine translocase (2007), Proc. Natl. Acad. Sci. USA, 104, 1003-1008.
[Singh 2007] Singh, S.; Plassmeyer, M.; Gaur, D.; Miller, L.H. Mononeme: a new secretory organelle in Plasmodium falciparum merozoites identified by localization of rhomboid-1 protease (2007), Proc. Natl. Acad. Sci. USA, 104, 20043-20048.
[Wang 2007] Wang, Y.; Ha, Y. Open-cap conformation of intramembrane protease GlpG (2007), Proc. Natl. Acad. Sci. USA, 104, 2098-2102.
[Ben-Shem 2007] Ben-Shem, A.; Fass, D.; Bibi, E. Structural basis for intramembrane proteolysis by rhomboid serine proteases (2007), Proc. Natl. Acad. Sci. USA, 104, 462-466.
[Baker 2007] Baker, R.P.; Young, K.; Feng, L.; Shi, Y.; Urban, S. Enzymatic analysis of a rhomboid intramembrane protease implicates transmembrane helix 5 as the lateral substrate gate (2007), Proc. Natl. Acad. Sci. USA, 104, 8257-8262.
[Baxt 2008] Baxt, L.A.; Baker, R.P.; Singh, U.; Urban, S. An Entamoeba histolytica rhomboid protease with atypical specificity cleaves a surface lectin involved in phagocytosis and immune evasion (2008), Genes Dev., 22, 1636-1646.
[Bondar 2009] Bondar, A.N.; del Val, C.; White, S.H. Rhomboid protease dynamics and lipid interactions (2009), Structure, 17, 395-405.
[Sheiner 2008] Sheiner, L.; Dowse, T.J.; Soldati-Favre, D. Identification of trafficking determinants for polytopic rhomboid proteases in Toxoplasma gondii (2008), Traffic, 9, 665-677.
[Sherratt 2009] Sherratt, A.R.; Braganza, M.V.; Nguyen, E.; Ducat, T.; Goto, N.K. Insights into the effect of detergents on the full-length rhomboid protease from Pseudomonas aeruginosa and its cytosolic domain (2009), Biochim. Biophys. Acta, 1788, 2444-2453.
[Civitarese 2010] Civitarese, A.E.; MacLean, P.S.; Carling, S.; Kerr-Bayles, L.; McMillan, R.P.; Pierce, A.; Becker, T.C.; Moro, C.; Finlayson, J.; Lefort, N.; Newgard, C.B.; Mandarino, L.; Cefalu, W.; Walder, K.; Collier, G.R.; Hulver, M.W.; Smith, S.R.; Ravussin, E. Regulation of skeletal muscle oxidative capacity and insulin signaling by the mitochondrial rhomboid protease PARL (2010), Cell Metab., 11, 412-426.
[Hatunic 2009] Hatunic, M.; Stapleton, M.; Hand, E.; DeLong, C.; Crowley, V.E.; Nolan, J.J. The Leu262Val polymorphism of presenilin associated rhomboid like protein (PARL) is associated with earlier onset of type 2 diabetes and increased urinary microalbumin creatinine ratio in an Irish case-control population (2009), Diabetes Res. Clin. Pract., 83, 316-319.
[Curran 2010] Curran, J.E.; Jowett, J.B.; Abraham, L.J.; Diepeveen, L.A.; Elliott, K.S.; Dyer, T.D.; Kerr-Bayles, L.J.; Johnson, M.P.; Comuzzie, A.G.; Moses, E.K.; Walder, K.R.; Collier, G.R.; Blangero, J.; Kissebah, A.H. Genetic variation in PARL influences mitochondrial content (2010), Hum. Genet., 127, 183-190.
[Lei 2009] Lei, X.; Li, Y.M. The processing of human rhomboid intramembrane serine protease RHBDL2 is required for its proteolytic activity (2009), J. Mol. Biol., 394, 815-825.
[Birkholz 2009] Birkholz, D.A.; Chou, W.H.; Phistry, M.M.; Britt, S.G. rhomboid mediates specification of blue- and green-sensitive R8 photoreceptor cells in Drosophila (2009), J. Neurosci., 29, 2666-2675.
[Strisovsky 2009] Strisovsky, K.; Sharpe, H.J.; Freeman, M. Sequence-specific intramembrane proteolysis: identification of a recognition motif in rhomboid substrates (2009), Mol. Cell, 36, 1048-1059.
[Yu 2010] Yu, L.; Lee, T.; Lin, N.; Wolf, M.J. Affecting Rhomboid-3 function causes a dilated heart in adult Drosophila (2010), PLoS Genet., 6, e1000969.
[Srinivasan 2009] Srinivasan, P.; Coppens, I.; Jacobs-Lorena, M. Distinct roles of Plasmodium Rhomboid 1 in parasite development and malaria pathogenesis (2009), PLoS Pathog., 5, e1000262.
[Buguliskis 2010] Buguliskis, J.S.; Brossier, F.; Shuman, J.; Sibley, L.D. Rhomboid 4 (ROM4) affects the processing of surface adhesins and facilitates host cell invasion by Toxoplasma gondii (2010), PLoS Pathog., 6, e1000858.
[Ha 2009] Ha, Y. Structure and mechanism of intramembrane protease (2009), Semin. Cell Dev. Biol., 20, 240-250.
[Hill 2010] Hill, R.B.; Pellegrini, L. The PARL family of mitochondrial rhomboid proteases (2010), Semin. Cell Dev. Biol., 21, 582-592.
[Wang 2009] Wang, Q.; Li, J.; Zhang, X.; Liu, Q.; Liu, C.; Ma, G.; Cao, L.; Gong, P.; Cai, Y.; Zhang, G. Protective immunity of recombinant Mycobacterium bovis BCG expressing rhomboid gene against Eimeria tenella challenge (2009), Vet. Parasitol., 160, 198-203.
[Pierrat 2011] Pierrat, O.A.; Strisovsky, K.; Christova, Y.; Large, J.; Ansell, K.; Bouloc, N.; Smiljanic, E.; Freeman, M. Monocyclic beta-lactams are selective, mechanism-based inhibitors of rhomboid intramembrane proteases (2011), ACS Chem. Biol., 6, 325-335.
[Vinothkumar 2010] Vinothkumar, K.R.; Strisovsky, K.; Andreeva, A.; Christova, Y.; Verhelst, S.; Freeman, M. The structural basis for catalysis and substrate specificity of a rhomboid protease (2010), EMBO J., 29, 3797-3809.
[Adrain 2011] Adrain, C.; Strisovsky, K.; Zettl, M.; Hu, L.; Lemberg, M.K.; Freeman, M. Mammalian EGF receptor activation by the rhomboid protease RHBDL2 (2011), EMBO Rep., 12, 421-427.
[Xue 2012] Xue, Y.; Ha, Y. The catalytic mechanism of rhomboid protease GlpG probed by 3,4-dichloroisocoumarin and diisopropyl fluorophosphonate (2012), J. Biol. Chem., 287, 3099-3107.
[Cheng 2011] Cheng, T.L.; Wu, Y.T.; Lin, H.Y.; Hsu, F.C.; Liu, S.K.; Chang, B.I.; Chen, W.S.; Lai, C.H.; Shi, G.Y.; Wu, H.L. Functions of rhomboid family protease RHBDL2 and thrombomodulin in wound healing (2011), J. Invest. Dermatol., 131, 2486-2494.
[Brooks 2011] Brooks, C.L.; Lazareno-Saez, C.; Lamoureux, J.S.; Mak, M.W.; Lemieux, M.J. Insights into substrate gating in H. influenzae rhomboid (2011), J. Mol. Biol., 407, 687-697.
[Greenblatt 2011] Greenblatt, E.J.; Olzmann, J.A.; Kopito, R.R. Derlin-1 is a rhomboid pseudoprotease required for the dislocation of mutant alpha-1 antitrypsin from the endoplasmic reticulum (2011), Nat. Struct. Mol. Biol., 18, 1147-1152.
[Knopf 2012] Knopf, R.R.; Adam, Z. Rhomboid proteases in plants - still in square one? (2012), Physiol. Plant., 145, 41-51.
[Ghasriani 2014] Ghasriani, H.; Kwok, J.K.; Sherratt, A.R.; Foo, A.C.; Qureshi, T.; Goto, N.K. Micelle-catalyzed domain swapping in the GlpG rhomboid protease cytoplasmic domain (2014), Biochemistry, 53, 5907-5915.
[Sampathkumar 2012] Sampathkumar, P.; Mak, M.W.; Fischer-Witholt, S.J.; Guigard, E.; Kay, C.M.; Lemieux, M.J. Oligomeric state study of prokaryotic rhomboid proteases (2012), Biochim. Biophys. Acta, 1818, 3090-3097.
[Arutyunova 2014] Arutyunova, E.; Panwar, P.; Skiba, P.M.; Gale, N.; Mak, M.W.; Lemieux, M.J. Allosteric regulation of rhomboid intramembrane proteolysis (2014), EMBO J., 33, 1869-1881.
[Zoll 2014] Zoll, S.; Stanchev, S.; Began, J.; Skerle, J.; Lep?ik, M.; Peclinovska, L.; Majer, P.; Strisovsky, K. Substrate binding and specificity of rhomboid intramembrane protease revealed by substrate-peptide complex structures (2014), EMBO J., 33, 2408-2421.
[Sekine 2012] Sekine, S.; Kanamaru, Y.; Koike, M.; Nishihara, A.; Okada, M.; Kinoshita, H.; Kamiyama, M.; Maruyama, J.; Uchiyama, Y.; Ishihara, N.; Takeda, K.; Ichijo, H. Rhomboid protease PARL mediates the mitochondrial membrane potential loss-induced cleavage of PGAM5 (2012), J. Biol. Chem., 287, 34635-34645.
[Parente 2014] Parente, J.; Casabuono, A.; Ferrari, M.C.; Paggi, R.A.; De Castro, R.E.; Couto, A.S.; Gimenez, M.I. A rhomboid protease gene deletion affects a novel oligosaccharide N-linked to the S-layer glycoprotein of Haloferax volcanii (2014), J. Biol. Chem., 289, 11304-11317.
[Uritsky 2012] Uritsky, N.; Shokhen, M.; Albeck, A. The catalytic machinery of rhomboid proteases: Combined MD and QM simulations (2012), J. Chem. Theory Comput., 8, 4663-4671.
[Thompson 2012] Thompson, E.P.; Smith, S.G.; Glover, B.J. An Arabidopsis rhomboid protease has roles in the chloroplast and in flower development (2012), J. Exp. Bot., 63, 3559-3570.
[Lazareno-Saez 2013] Lazareno-Saez, C.; Arutyunova, E.; Coquelle, N.; Lemieux, M.J. Domain swapping in the cytoplasmic domain of the Escherichia coli rhomboid protease (2013), J. Mol. Biol., 425, 1127-1142.
[Reddy 2012] Reddy, T.; Rainey, J.K. Multifaceted substrate capture scheme of a rhomboid protease (2012), J. Phys. Chem. B, 116, 8942-8954.
[Shen 2014] Shen, B.; Buguliskis, J.; Lee, T.; David Sibley, L. Functional analysis of rhomboid proteases during Toxoplasma invasion (2014), mBio, 5, e01795.
[Fleig 2012] Fleig, L.; Bergbold, N.; Sahasrabudhe, P.; Geiger, B.; Kaltak, L.; Lemberg, M.K. Ubiquitin-dependent intramembrane rhomboid protease promotes ERAD of membrane proteins (2012), Mol. Cell, 47, 558-569.
[Wolf 2013] Wolf, E.V.; Zeissler, A.; Vosyka, O.; Zeiler, E.; Sieber, S.; Verhelst, S.H. A new class of rhomboid protease inhibitors discovered by activity-based fluorescence polarization (2013), PLoS ONE, 8, e72307.
[Ejigiri 2012] Ejigiri, I.; Ragheb, D.R.; Pino, P.; Coppi, A.; Bennett, B.L.; Soldati-Favre, D.; Sinnis, P. Shedding of TRAP by a rhomboid protease from the malaria sporozoite surface is essential for gliding motility and sporozoite infectivity (2012), PLoS Pathog., 8, e1002725.
[Foo 2015] Foo, A.C.; Harvey, B.G.; Metz, J.J.; Goto, N.K. Influence of hydrophobic mismatch on the catalytic activity of Escherichia coli GlpG rhomboid protease (2015), Protein Sci., 24, 464-473.
[Zhou 2012] Zhou, Y.; Moin, S.M.; Urban, S.; Zhang, Y. An internal water-retention site in the rhomboid intramembrane protease GlpG ensures catalytic efficiency (2012), Structure, 20, 1255-1263.
[Vinothkumar 2013] Vinothkumar, K.R.; Pierrat, O.A.; Large, J.M.; Freeman, M. Structure of rhomboid protease in complex with beta-lactam inhibitors defines the S2 cavity (2013), Structure, 21, 1051-1058.
[Wolf 2015a] Wolf, E.V.; Zeissler, A.; Verhelst, S.H. Inhibitor fingerprinting of rhomboid proteases by activity-based protein profiling reveals inhibitor selectivity and rhomboid autoprocessing (2015), ACS Chem. Biol., 10, 2325-2333 .
[Recinto 2018] Recinto, S.J.; Paschkowsky, S.; Munter, L.M. An alternative processing pathway of APP reveals two distinct cleavage modes for rhomboid protease RHBDL4 (2018), Biol. Chem., 399, 1399-1408 .
[Yang 2018] Yang, J.; Barniol-Xicota, M.; Nguyen, M.T.N.; Ticha, A.; Strisovsky, K.; Verhelst, S.H.L. Benzoxazin-4-ones as novel, easily accessible inhibitors for rhomboid proteases (2018), Bioorg. Med. Chem. Lett., 28, 1423-1427 .
[Wolf 2015b] Wolf, E.V.; Seybold, M.; Hadravova, R.; Strisovsky, K.; Verhelst, S.H. Activity-based protein profiling of rhomboid proteases in liposomes (2015), ChemBioChem, 16, 1616-1621 .
[Barniol-Xicota 2018] Barniol-Xicota, M.; Verhelst, S.H.L. Stable and functional rhomboid proteases in lipid nanodiscs by using diisobutylene/maleic acid copolymers (2018), J. Am. Chem. Soc., 140, 14557-14561 .
[Zhou 2018] Zhou, H.; Yu, H.; Zhao, X.; Yang, L.; Huang, X. Molecular dynamics simulations investigate the pathway of substrate entry active site of rhomboid protease (2018), J. Biomol. Struct. Dyn., 37, 3445-3455 .
[Gaffney 2019] Gaffney, K.A.; Hong, H. The rhomboid protease GlpG has weak interaction energies in its active site hydrogen bond network (2019), J. Gen. Physiol., 151, 282-291 .
[Baker 2015] Baker, R.P.; Urban, S. Cytosolic extensions directly regulate a rhomboid protease by modulating substrate gating (2015), Nature, 523, 101-105 .
[BRENDA reference 755544] BRENDA reference 755544